Regulator: (S)-adrenaline
Type: small molecule
Organism: Homo sapiens
Identifier: CHEBI:40751

Targets:
(S)-adrenaline (small molecule) up-regulates the activity of ADRA1A by chemical activation. PMID 7651358
(S)-adrenaline (small molecule) up-regulates the activity of ADRA1B by chemical activation. PMID 7651358
(S)-adrenaline (small molecule) up-regulates the activity of ADRA1D by chemical activation. PMID 7651358